Relations of Homo sapiens CDK8 in INOH, through Pathway Commons
Pathway Commons derived these pairs by rule from the database's reactions. Any PMIDs belong to those reactions, and may not test the pair. Where INOH names a whole class, such as kinases, every member is listed, tested or not.

CDK8 changes the state of AKT1 [PMID 13678960, 15996891, 16303314]; AKT2 [PMID 13678960, 15996891, 16303314]; AKT3 [PMID 13678960, 15996891, 16303314].
CDK8 controls phosphorylation of AKT1 [PMID 15996891, 16303314]; AKT2 [PMID 15996891, 16303314]; AKT3 [PMID 15996891, 16303314].